Curated chemical-gene interactions, Comparative Toxicogenomics Database
Organism: Homo sapiens

The compound analog results in decreased activity of protein:
- MGMT (PMID 17880193)

Interactions in context:
- [9-deaza-9-(3-thienylmethyl)guanine co-treated with the compound] results in increased activity of CASP3 protein (PMID 9297556, 9403342)
- Deoxycytidine inhibits the reaction [[9-deaza-9-(3-thienylmethyl)guanine co-treated with the compound] results in increased activity of CASP3 protein] (PMID 9297556, 9403342)
- CYP1A1 protein promotes the reaction [Aflatoxin B1 binds to the compound] (PMID 21907773)
- CYP1A2 protein promotes the reaction [Aflatoxin B1 binds to the compound] (PMID 21907773)
- CYP1A2 protein promotes the reaction [Estrone binds to the compound] (PMID 21907773)
- CYP1B1 protein promotes the reaction [Aflatoxin B1 binds to the compound] (PMID 21907773)
- CYP3A4 protein promotes the reaction [Aflatoxin B1 binds to the compound] (PMID 21907773)
- CYP3A4 protein promotes the reaction [Estrone binds to the compound] (PMID 21907773)

Effects on cell and tissue processes:
- [[CYP3A4 protein co-treated with NADP] results in increased DNA modification] promotes the reaction [13-hydroxyellipticine binds to the compound], in Cells, Cultured, Microsomes (PMID 30914192)
- [ellipticine results in increased DNA modification] promotes the reaction [12-hydroxyellipticine binds to the compound], in Neural Stem Cells, Cell Line, Tumor (PMID 30914192)
- [ellipticine results in increased DNA modification] promotes the reaction [13-hydroxyellipticine binds to the compound], in Neural Stem Cells, Cell Line, Tumor (PMID 30914192)
- FTL protein inhibits the reaction [[[CYP3A4 protein co-treated with NADP] results in increased DNA modification] promotes the reaction [13-hydroxyellipticine binds to the compound]], in Cells, Cultured, Microsomes (PMID 30914192)
- FTL protein inhibits the reaction [[ellipticine results in increased DNA modification] promotes the reaction [12-hydroxyellipticine binds to the compound]], in Neural Stem Cells, Cell Line, Tumor (PMID 30914192)
- FTL protein inhibits the reaction [[ellipticine results in increased DNA modification] promotes the reaction [13-hydroxyellipticine binds to the compound]], in Neural Stem Cells, Cell Line, Tumor (PMID 30914192)
- Protons inhibits the reaction [[[CYP3A4 protein co-treated with NADP] results in increased DNA modification] promotes the reaction [13-hydroxyellipticine binds to the compound]], in Cells, Cultured, Microsomes (PMID 30914192)
- [Isoniazid affects purine nucleoside metabolic process] which results in increased abundance of the compound, in Hep G2 Cells (PMID 40015660)

Compound: Deoxyguanosine (MeSH D003849)
